Pathway figure: DELLA protein-mediated GA signaling
Paper: Genome-Wide Identification of the GRAS Transcription Factor Family in Sweet Orange and the Regulation of Salt Stress-Enhanced Plant Salt Tolerance in Sweet Orange by CsGRAS15 and CsGRAS27. Hailin Ren, et al. Biomolecules. 2025 Jul;15(7). PMC12292939, F9

Caption: Model of DELLA protein-mediated GA signaling. (A) DELLA protein pathway response in the absence of gibberellin action. (B) Activation of the DELLA protein pathway under the influence of gibberellic acid
